L-kynurenine degradation in Sclerotinia sclerotiorum (strain ATCC 18683 / 1980 / Ss-1) (White mold) (Whetzelinia sclerotiorum)

Class: Amino-acid degradation

Sub-pathway: L-alanine and anthranilate from L-kynurenine
Step 1 of 1: Kynureninase, gene bna5, UniProt A7ESB8, EC 3.7.1.3
  L-kynurenine + H2O = anthranilate + L-alanine + H(+) [RHEA:16813]
  3-hydroxy-L-kynurenine + H2O = 3-hydroxyanthranilate + L-alanine + H(+) [RHEA:25143]
  Cofactors: pyridoxal 5'-phosphate
  Location: Cytoplasm
  Evidence for the pathway: by sequence model
